Protein: THRB (thyroid hormone receptor beta)
Species: Homo sapiens
Database: PhosphoSitePlus regulatory sites
Protein type: DNA-binding; Nuclear receptor
UniProt: P10828

Modified sites with a known effect (5):
- K50 sumoylation: SERRSTLkNEQSSPH | function: molecular association, regulation; intracellular localization | process: cell growth, induced; cell differentiation, induced; transcription, induced; signaling pathway regulation; transcription, altered | protein binding: CBP (disrupted); Src (induced); N-CoR1 (induced) | other binding: DNA (induced); DNA (disrupted) | PMID 22930759; 25572392; 27843805
- S142 phosphorylation: IQKNLHPsYSCKYEG | domain zf-C4 | function: molecular association, regulation | process: transcription, altered | protein binding: SMRT (disrupted); p300 (induced) | PMID 12809513
- K146 sumoylation: LHPSYSCkYEGKCVI | domain zf-C4 | function: molecular association, regulation; intracellular localization | process: cell growth, induced; cell differentiation, induced; transcription, induced; transcription, inhibited; signaling pathway regulation; transcription, altered | protein binding: CBP (disrupted); N-CoR1 (induced) | other binding: DNA (induced); DNA (disrupted) | PMID 22930759; 25572392
- Y406 phosphorylation: FLLAFEHyINYRKHH | domain Hormone_recep | function: activity, induced; protein degradation | process: carcinogenesis, inhibited; cell growth, inhibited; signaling pathway regulation | note: cSrc-FAK-KRAS-ERK signaling; induce TR-beta1 degradation and decreased src signaling; TR-beta1Y406F loses tumor supressor function | PMID 25275301; 27254276
- K443 sumoylation: ASRFLHMkVECPTEL | domain Hormone_recep | function: molecular association, regulation; intracellular localization | process: cell growth, induced; cell differentiation, induced; transcription, induced; signaling pathway regulation; transcription, altered | protein binding: N-CoR1 (disrupted); CBP (disrupted); Src (induced); N-CoR1 (induced) | other binding: DNA (induced); DNA (disrupted) | PMID 22930759; 25572392; 27843805
